ClpB protein (clpB, PA4542)

Organism: Pseudomonas aeruginosa PAO1
Location: Cytoplasmic
General function: protein processing, response to heat, cellular response to heat, protein metabolic process
Specific function: ATP binding, ATPase activity

Gene Ontology
Component: cytoplasm
Function: ATP binding; ATPase activity
Process: protein processing; response to heat; cellular response to heat; protein metabolic process